Biosynthesis of type II polyketide products in an unnamed organism
Subsystem of iKS1317 (BioModels BIOMD0000001087), a genome-scale metabolic model of an unnamed organism. It holds 10 reactions and 10 genes.
The model assigns no subsystems; reactions are grouped by the KEGG pathway of their KEGG reaction, so a group may be only a fragment of its pathway.

- 7,9,12-Octaketide intermediate 3 → Octaketide bicyclic intermediate + H2O in the cytoplasm. actIV cyclase, encoded by SCO5091.
- Octaketide bicyclic intermediate + H+ + NADPH → (S)-Chiral alcohol + NADP+ in the cytoplasm. hydroxylacyl-CoA dehydrogenase, encoded by SCBAC20F6.15 [SCO5072].
- (S)-Chiral alcohol ⇌ (S)-Hemiketal in the cytoplasm. R09307, encoded by SCBAC20F6.15 [SCO5072].
- (S)-Hemiketal → (S)-DNPA + H2O in the cytoplasm. actVI dehydratase, encoded by SCBAC20F6.14c [SCO5071] or SCBAC20F6.15 [SCO5072] or SCBAC20F6.17 [SCO5074].
- (S)-DNPA + H+ + NADPH → 6-Deoxydihydrokalafungin + NADP+ in the cytoplasm. actVI oxidoreductase, encoded by SCK15.25 [SCO5023] or SCO5075.
- 6-Deoxydihydrokalafungin + O2 → Dihydrokalafungin + H2O in the cytoplasm. actVA-5/actVB monooxygenase, encoded by (SCO5080 and SCO5092) or SCO5081.
- Dihydrokalafungin + H2O + NADH → acyl carrier protein (specific to actinorhodin PKS) + Dihydrokalafungin dihydroquinone form + NAD+ in the cytoplasm. R09312, encoded by SCO5080 and SCO5092.
- Dihydrokalafungin dihydroquinone form + Reduced FMN + O2 ⇌ FMN + H2O + Hydroxylated dihydrokalafungin in the cytoplasm. dihydrokalafungin-dihydroquinone,FMNH2:oxygen oxidoreductase (hydroxylating), encoded by SCO5080.
- FMN + H+ + NADH → Reduced FMN + NAD+ in the cytoplasm. FMN reductase (EC 1.5.1.42), encoded by SCE15.12c [SCO3295].
- 6-Deoxydihydrokalafungin + Reduced FMN + O2 → Dihydrokalafungin + FMN + H2O + 2 H+ in the cytoplasm. R09314, encoded by SCO5080.

Genes: SCO5091, SCBAC20F6.15, SCBAC20F6.14c, SCBAC20F6.17, SCK15.25, SCO5075, SCO5080, SCO5092, SCO5081, SCE15.12c